C1b-C1y:*-O2x:C4a+C8y-C1x+C8y; C4a-C1x:*-*:C1b+O4a-C1y+O2x; O4a-O2x:*-C1y:C4a-C1x
KEGG reaction class RC00758 (atom-type changes at the reaction centre, the different atoms and the matched atoms)

[Substrate-product pairs]
* Phenylacetaldehyde / Styrene oxide
* Phenylacetaldehyde / (S)-2-Phenyloxirane

[Reactions]
* Styrene oxide <=> Phenylacetaldehyde (R02615)
* (S)-2-Phenyloxirane <=> Phenylacetaldehyde (R10697)

[Pathways]
* Styrene degradation (rn00643)
* Metabolic pathways (rn01100)
* Microbial metabolism in diverse environments (rn01120)

[Orthologs]
* styrene-oxide isomerase [EC:5.3.99.7] (K18312)
